Pathway: thiamine diphosphate biosynthesis
Organism: Halothermothrix orenii (strain H 168 / OCM 544 / DSM 9562)

Class: Cofactor biosynthesis

Member: Probable tRNA sulfurtransferase, gene thiI (Hore_22060), UniProt B8D0L5, EC 2.8.1.4
  [ThiI sulfur-carrier protein]-S-sulfanyl-L-cysteine + a uridine in tRNA + 2 reduced [2Fe-2S]-[ferredoxin] + ATP + H(+) = [ThiI sulfur-carrier protein]-L-cysteine + a 4-thiouridine in tRNA + 2 oxidized [2Fe-2S]-[ferredoxin] + AMP + diphosphate [RHEA:24176]
  [ThiS sulfur-carrier protein]-C-terminal Gly-Gly-AMP + S-sulfanyl-L-cysteinyl-[cysteine desulfurase] + AH2 = [ThiS sulfur-carrier protein]-C-terminal-Gly-aminoethanethioate + L-cysteinyl-[cysteine desulfurase] + A + AMP + 2 H(+) [RHEA:43340]
  Location: Cytoplasm
  Function: Catalyzes the ATP-dependent transfer of a sulfur to tRNA to produce 4-thiouridine in position 8 of tRNAs, which functions as a near-UV photosensor. Also catalyzes the transfer of sulfur to the sulfur carrier protein ThiS, forming ThiS-thiocarboxylate. This is a step in the synthesis of thiazole, in the thiamine biosynthesis pathway. The sulfur is donated as persulfide by IscS.
  Evidence for the pathway: by sequence model
